SynGO synapse annotation of Grm2
GO-CAM causal activity model. Organism: Mus musculus.
Rationale: "Pharmacological inhibition of mGlu2 increases glutamate release probability promoting thalamocortical transmission" In the experiments shown in this paper, cfos-EGFP or C57BL/6J mice are injected with a control/vehicle solution (eg. DMSO) or Negative Allosteric Modulators (NAMs) solutions for mGlu2 (VU6001966) and for mGlu3 (VU0650786, this protein will be not described in this annotation). After, slices from these mice are prepared to carry out electrophysiological recordings. In Fig.2, cFos-GFP-positive cells (which were activated by inhibiting mGlu2 with NAM) present a higher hyperpolarization sag, amplitude and frequency of AMPA-receptor-mediated spontaneous excitatory postsynaptic currents (sEPSCs) after mGlu2 NAM administration with respect to control condition. In Figs.3D-E, we observe again a notable increase of sEPSC amplitude and frequency after mGlu2 NAM administration (in slices from not cfos-EGFP mice this time), suggesting that inhibition of this receptor can stimulate glutamate transmission into the prefrontal cortex (PFC). In Fig.4, we can see how NAMs administration affects the axis Mediodorsal nucleus of the thalamus-Prefrontal cortex (MDT-PFC) in terms of glutamate transmission and it is studied in slices from mice where it is possible to visualize the optogenetic protein ChR2 (virally expressed previously). An increase of optically-induced EPSC and a decrease of paired-pulse ratio (PPR) is observed after mGlu2 NAM administration, findings that supporting an increase in presynaptic glutamate release probability when mGlu2 is inhibited. Notes: In Fig.1, a significant increase of cFos-positive cells is observed after mGlu2 NAM administration, indicating that inhibition of this receptor promotes the activation of the prefrontal cortex. In this case, the technique used is immunohistochemistry, not electrophysiology. In Fig.5, following with the study of the MDT-PFC axis at thalamocortical synapses, it is shown that mGlu2 NAM partially reduces postsynaptic long-term depression (LTD) in the PFC.. Experimental description: Adult (8-12-week-old) C57BL/6J male mice (Jackson Laboratories, Stock No: 000664) and transgenic cfos-EGFP mice (Jackson Laboratories, Stock No: 014135).

Annotated activities:
1. activity of Grm2 [confocal microscopy, genetically encoded fluorescent electrophysiology assay, patch-clamp recording, pharmacological assay: PMID 31735403]
   part of: presynaptic modulation of chemical synaptic transmission (occurs in glutamatergic synapse (part of dorsal plus ventral thalamus)) [PMID 31735403]

Gene products: Grm2